Organism: Clostridium botulinum (strain Kyoto / Type A2)

Sub-pathway: sn-glycerol 3-phosphate from glycerol
Step 1 of 1: Glycerol kinase, gene glpK (CLM_3150), UniProt C1FUW6, EC 2.7.1.30
  glycerol + ATP = sn-glycerol 3-phosphate + ADP + H(+) [RHEA:21644]
  Regulation: Activated by phosphorylation and inhibited by fructose 1,6-bisphosphate (FBP).
  Evidence for the pathway: by sequence model

Pathway: glycerol degradation via glycerol kinase pathway (polyol metabolism) in Clostridium botulinum (strain Kyoto / Type A2).
